# Serine/threonine-protein phosphatase with EF-hands 2 (gene PPEF2, UniProt O14830, HMDBP07952, locus 4q21.1); also called PPEF-2

Organism: Homo sapiens
EC: 3.1.3.16
Location: Cytoplasm (Probable); Cell projection; cilium; photoreceptor outer segment; Photoreceptor inner segment
General function: Involved in calcium ion binding
Specific function: May play a role in phototransduction. May dephosphorylate photoactivated rhodopsin. May function as a calcium sensing regulator of ionic currents, energy production or synaptic transmission.
Domains: Metallophos (PF00149), efhand (PF00036), PPP5 (PF08321)

## Reactions
A phosphoprotein + Water = a protein + Phosphate (experimental data)

## Associated metabolites
Calcium; Fe2+; Manganese; Phosphate; Water

## Gene Ontology
Biological process: negative regulation of MAPK cascade; detection of stimulus involved in sensory perception; visual perception; negative regulation of peptidyl-threonine phosphorylation; regulation of JUN kinase activity; protein dephosphorylation
Cellular component: cytoplasm; photoreceptor inner segment; photoreceptor outer segment
Function: cation binding; protein serine/threonine phosphatase activity; manganese ion binding; iron ion binding; phosphoprotein phosphatase activity; phosphoric ester hydrolase activity; ion binding; metal ion binding; hydrolase activity, acting on ester bonds; binding; catalytic activity; hydrolase activity; transition metal ion binding; calcium ion binding; phosphatase activity
Molecular function: protein serine/threonine phosphatase activity; Hsp90 protein binding; Hsp70 protein binding; manganese ion binding; iron ion binding; calcium ion binding
Process: response to stimulus; detection of stimulus involved in sensory perception; detection of stimulus

## References
PMID 15815621, PMID 9326663